Adenosylcobalamin biosynthesis in Thermococcus onnurineus (strain NA1)

Class: Cofactor biosynthesis

Member: Probable cobyric acid synthase, gene cobQ (TON_0687), UniProt B6YV97
  Function: Catalyzes amidations at positions B, D, E, and G on adenosylcobyrinic A,C-diamide. NH(2) groups are provided by glutamine, and one molecule of ATP is hydrogenolyzed for each amidation.
  Evidence for the pathway: by sequence model

Sub-pathway: adenosylcobalamin from cob(II)yrinate a,c-diamide
Step 7 of 7: Adenosylcobinamide-GDP ribazoletransferase, gene cobS (TON_0684), UniProt B6YV94, EC 2.7.8.26
  alpha-ribazole + adenosylcob(III)inamide-GDP = adenosylcob(III)alamin + GMP + H(+) [RHEA:16049]
  alpha-ribazole 5'-phosphate + adenosylcob(III)inamide-GDP = adenosylcob(III)alamin 5'-phosphate + GMP + H(+) [RHEA:23560]
  Cofactors: Mg(2+)
  Location: Cell membrane; Multi-pass membrane protein
  Evidence for the pathway: by sequence model
